A KEGG ortholog group

[Functional classification]
- KEGG Orthology (KO) > Brite Hierarchies > Protein families: genetic information processing > Chromosome and associated proteins
- Chromosome and associated proteins > Prokaryotic type > Chromosome partitioning proteins > Divisome proteins

Name of this ortholog: cell division protein ZapD
KEGG ortholog K18778
Symbol: zapD

[Genes in model organisms]
- Escherichia coli K-12 MG1655: zapD

[Cross-references]
- COG: COG4582

[References]
- Durand-Heredia J et al. Identification of ZapD as a cell division factor that promotes the assembly of FtsZ in Escherichia coli. J Bacteriol 194:3189-98 (2012) PMID:22505682
